Data on one enzyme class from the literature (BRENDA)

Müller, U.; van Assema, F.; Gunsior, M.; Orf, S.; Kremer, S.; Schipper, D.; Wagemans, A.; Townsend, C.A.; Sonke, T.; Bovenberg, R.; Wubbolts, M. Metabolic engineering of the E. coli L-phenylalanine pathway for the production of D-phenylglycine (D-Phg) (2006), Metab. Eng., 8, 196-208.
Organisms: Amycolatopsis orientalis, Streptomyces coelicolor
Natural substrates and products: (S)-4-hydroxymandelate + O2 -> 2-(4-hydroxyphenyl)-2-oxoacetate + H2O2 [Streptomyces coelicolor, Amycolatopsis orientalis]
Substrates and products: 4-hydroxyphenylpyruvate + O2 -> phenylpyruvate + H2O2 [Streptomyces coelicolor, Amycolatopsis orientalis]
Cloning: expressed in Escherichia coli Top10 cells [Streptomyces coelicolor, Amycolatopsis orientalis]

Hubbard, B.K.; Thomas, M.G.; Walsh, C.T. Biosynthesis of L-p-hydroxyphenylglycine, a non-proteinogenic amino acid constituent of peptide antibiotics (2000), Chem. Biol., 7, 931-942.
Organisms: Amycolatopsis orientalis
Natural substrates and products: (S)-2-hydroxy-2-(4-hydroxyphenyl)acetate + O2 -> 2-(4-hydroxyphenyl)-2-oxoacetate + H2O2 ((S)-2-hydroxy-2-(4-hydroxyphenyl)acetate i.e. (S)-4-hydroxymandelate. The enzyme is involed in the biosynthesis of the non-proteinogenic amino acid (S)-4-hydroxyphenylglycine a constituent of peptide antibiotics; product: 2-(4-hydroxyphenyl)-2-oxoacetate i.e. 4-hydroxyphenylglyoxylate)
Cofactors: FMN
Cloning: expression in Escherichia coli

Li, T.L.; Choroba, O.W.; Charles, E.H.; Sandercock, A.M.; Williams, D.H.; Spencer, J.B. Characterisation of a hydroxymandelate oxidase involved in the biosynthesis of two unusual amino acids occurring in the vancomycin group of antibiotics (2001), Chem. Commun. (Camb. ), 21, 1752-1753.
Organisms: Amycolatopsis orientalis
Natural substrates and products: (S)-2-hydroxy-2-(4-hydroxyphenyl)acetate + O2 -> 2-(4-hydroxyphenyl)-2-oxoacetate + H2O2 ((S)-2-hydroxy-2-(4-hydroxyphenyl)acetate i.e. (S)-4-hydroxymandelate. The enzyme is involed in the biosynthesis of (S)-4-hydroxyphenylglycine and (S)-3,5-dihydroxyphenylglycine, two non-proteinogenic amino acids occurring in the vancomycin group of antibiotics; product: 2-(4-hydroxyphenyl)-2-oxoacetate i.e. 4-hydroxyphenylglyoxylate); (S)-3,5-dihydroxymandelate + O2 -> 2-(3,5-dihydroxyphenyl)-2-oxoacetate + H2O2 (the enzyme is involed in the biosynthesis of (S)-4-hydroxyphenylglycine and (S)-3,5-dihydroxyphenylglycine, two non-proteinogenic amino acids occurring in the vancomycin group of antibiotics)
Substrates and products: (S)-2-hydroxy-2-(4-hydroxyphenyl)acetate + O2 -> 2-(4-hydroxyphenyl)-2-oxoacetate + H2O2 ((S)-2-hydroxy-2-(4-hydroxyphenyl)acetate i.e. (S)-4-hydroxymandelate; product: 2-(4-hydroxyphenyl)-2-oxoacetate i.e. 4-hydroxyphenylglyoxylate); (S)-3,5-dihydroxymandelate + O2 -> 2-(3,5-dihydroxyphenyl)-2-oxoacetate + H2O2; (S)-mandelate + O2 -> 2-phenyl-2-oxoacetate + H2O2 (no activity with (R)-mandelate)
Cofactors: FMN (flavoprotein)
Function: physiological function (the enzyme is involed in the biosynthesis of L-(4-hydroxyphenyl)glycine and L-(3,5-dihydroxyphenyl)glycine, two non-proteinogenic amino acids occurring in the vancomycin group of antibiotics)
Subunits: x * 39863, electrospray ionization mass spectrometry; x * 39864, calculated from sequence
Molecular weight: 39863 Da (x * 39863, electrospray ionization mass spectrometry); 39864 Da (x * 39864, calculated from sequence)
pH optimum: 7.6 (assay at)
Temperature optimum: 25 °C (assay at)
Cloning: expression in Escherichia coli

Liu, S.P.; Liu, R.X.; El-Rotail, A.A.; Ding, Z.Y.; Gu, Z.H.; Zhang, L.; Shi, G.Y. Heterologous pathway for the production of L-phenylglycine from glucose by E. coli (2014), J. Biotechnol., 186C, 91-97.
Organisms: Amycolatopsis orientalis, Amycolatopsis orientalis ATCC 19795, Streptomyces coelicolor, Streptomyces coelicolor CGMCC 4.1092
Natural substrates and products: (S)-4-hydroxymandelate + O2 -> 2-(4-hydroxyphenyl)-2-oxoacetate + H2O2 [Streptomyces coelicolor, Amycolatopsis orientalis, Streptomyces coelicolor CGMCC 4.1092, Amycolatopsis orientalis ATCC 19795]
Specific activity: 310 µmol/min/mg (pH and temperature not specified in the publication) [Amycolatopsis orientalis]; 1822 µmol/min/mg (pH and temperature not specified in the publication) [Streptomyces coelicolor]
Temperature optimum: 50 °C [Streptomyces coelicolor]; 60 °C [Amycolatopsis orientalis]
Cloning: expressed in Escherichia coli BL21(DE3) cells [Streptomyces coelicolor, Amycolatopsis orientalis]
Purification: HisTrap affinity column chromatography [Streptomyces coelicolor, Amycolatopsis orientalis]

Diez, V.; Loznik, M.; Taylor, S.; Winn, M.; Rattray, N.J.; Podmore, H.; Micklefield, J.; Goodacre, R.; Medema, M.H.; Mueller, U.; Bovenberg, R.; Janssen, D.B.; Takano, E. Functional exchangeability of oxidase and dehydrogenase reactions in the biosynthesis of hydroxyphenylglycine, a nonribosomal peptide building block (2015), ACS Synth. Biol., 4, 796-807.
Organisms: Streptomyces coelicolor
Natural substrates and products: (S)-4-hydroxymandelate + O2 -> 2-(4-hydroxyphenyl)-2-oxoacetate + H2O2
Substrates and products: L-mandelate + O2 -> ?
Cofactors: FMN
KM: 44 mM for L-Mandelate (at pH 7.5 and 28°C); 64 mM for (S)-4-hydroxymandelate (at pH 7.5 and 28°C)
kcat: 1.2 s-1 for L-Mandelate (at pH 7.5 and 28°C); 3.5 s-1 for (S)-4-hydroxymandelate (at pH 7.5 and 28°C)
kcat/KM: 26.3 mM-1 s-1 for L-Mandelate (at pH 7.5 and 28°C); 55.5 mM-1 s-1 for (S)-4-hydroxymandelate (at pH 7.5 and 28°C)
Subunits: x * 38200, SDS-PAGE
Molecular weight: 38200 Da (x * 38200, SDS-PAGE)

Gonsior, M.; Muehlenweg, A.; Tietzmann, M.; Rausch, S.; Poch, A.; Suessmuth, R.D. Biosynthesis of the peptide antibiotic feglymycin by a linear nonribosomal peptide synthetase mechanism (2015), ChemBioChem, 16, 2610-2614.
Organisms: Streptomyces sp., Streptomyces sp. DSM11171
Natural substrates and products: (S)-4-hydroxymandelate + O2 -> 2-(4-hydroxyphenyl)-2-oxoacetate + H2O2 [Streptomyces sp., Streptomyces sp. DSM11171]

Chen, Y.; Wu, P.; Ko, L.; Kao, T.; Liu, L.; Zhang, Y.; Yuan, J. High-yielding protocatechuic acid synthesis from l -tyrosine in Escherichia coli (2020), ACS Sust. Chem. Eng., 8, 14949-14954 .
Organisms: Streptomyces coelicolor
Application: synthesis (whole-cell bioconversion of L-tyrosine into protocatechuic acid using artificial enzymatic cascades engineered in Escherichia coli. The first biocatalytic route comprises L-amino acid deaminase (LAAD) from Proteus mirabilis, hydroxymandelate synthase (HmaS) from Amycolatopsis orientalis, two-component flavin-dependent monooxygenase (HpaBC) from Escherichia coli, hydroxymandelate oxidase (HMO) from Streptomyces coelicolor, benzoylformate decarboxylase (BFD) from Pseudomonas putida, and aldehyde dehydrogenase (ALDH) from Saccharomyces cerevisiae. Combining LAAD/HmaS/HpaBC results in efficient synthesis of 3,4-dihydroxymandelate, which can be further converted to protocatechuic acid by HMO/BFD/ALDH to a final conversion of 64.4%. The recombinant E. coli catalyzes >99% conversion of L-tyrosine into 4-hydroxybenzoate within 12 h, further incorporation of 4-hydroxybenzoate hydroxylase PobA results in complete conversion of 4-hydroxybenzoate into protocatechuic acid, reaching >99% conversion)

Yeh, H.; Lin, K.; Lyu, S.; Li, Y.; Huang, C.; Wang, Y.; Shih, H.; Hsu, N.; Wu, C.; Li, T. Biochemical and structural explorations of a-hydroxyacid oxidases reveal a four-electron oxidative decarboxylation reaction (2019), Acta Crystallogr. Sect. D, 75, 733-742 .
Organisms: Amycolatopsis orientalis
Substrates and products: (S)-3-phenyllactate + O2 -> phenylpyruvate + H2O2; (S)-4-hydroxymandelate + O2 -> 2-(4-hydroxyphenyl)-2-oxoacetate + H2O2; (S)-mandelate + O2 -> 2-phenyl-2-oxoacetate; 2-chloro-(S)-mandelate + O2 -> (2-chlorophenyl)(oxo)acetic acid + H2O2; 4-bromo-(S)-mandelate + O2 -> (4-bromophenyl)(oxo)acetic acid + H2O2; 4-chloro-(S)-mandelate + O2 -> (4-chlorophenyl)(oxo)acetic acid + H2O2; 4-trifluoromethyl-(S)-mandelate + O2 -> (4-trifluoromethylphenyl)(oxo)acetic acid + H2O2; O2 is the prerequisite electron acceptor in the oxidation reaction. No substrates: (R)-4-hydroxymandelate, (S)-2-methylphenylacetate
Cofactors: FMN (in the two-electron oxidation reaction, FMNox is reduced by a hydride directly from an alpha-hydroxyacid. FMNred is instantly oxidized by O2 to yield H2O2)
KM: 0.13 mM for (S)-Mandelate (mutant Y128F, pH 7,5, 25°C); 0.16 mM for (S)-Mandelate (pH 7,5, 25°C)
kcat: 0.05 s-1 for (S)-Mandelate (mutant Y128F, pH 7,5, 25°C); 5.17 s-1 for (S)-Mandelate (wild-type, pH 7,5, 25°C)
Variants: H252F (no catalytic activity); Y128F (mutant extends the two-electron oxidation reaction to a four-electron oxidative decarboxylation reaction)
Crystal structure: structures of Hmo and its mutants in complex with physiological/nonphysiological substrates, products and inhibitors

Lyu, S.; Lin, K.; Yeh, H.; Li, Y.; Huang, C.; Wang, Y.; Shih, H.; Hsu, N.; Wu, C.; Li, T. The flavin mononucleotide cofactor in alpha-hydroxyacid oxidases exerts its electrophilic/nucleophilic duality in control of the substrate-oxidation level (2019), Acta Crystallogr. Sect. D, 75, 918-929 .
Organisms: Amycolatopsis orientalis
Substrates and products: (S)-mandelate + O2 -> 2-phenyl-2-oxoacetate + H2O2; 2 (S)-mandelate + O2 -> 2 benzoate + 2 CO2
Cofactors: FMN
Variants: Y128F (mutant is capable of oxidizing mandelate to benzoate via a four-electron oxidative decarboxylation reaction)
Crystal structure: structures of wild-type and mutant Y128F with and without substrate. Cofactor FMNox possesses an electrophilic/nucleophilic duality. In the Y128F mutant the active-site perturbation ensemble facilitates the polarization of FMNox to a nucleophilic ylide, which is in a position to act on an alpha-ketoacid, forming an N5-acyl-FMNred dead-end adduct. In four-electron oxidation of mutant Y128F, an intramolecular disproportionation reaction via an N5-alkanol-FMNred C'alpha carbanion intermediate may account for the ThDP/PLP/NADPH-independent oxidative decarboxylation reaction
Cloning: expression in Escherichia coli

Enzyme: EC 1.1.3.46: 4-hydroxymandelate oxidase.
Synonyms: 4HmO, fegC, HmO, hydroxymandelate oxidase, L-4-hydroxymandelate oxidase, p-hydroxymandelate oxidase, Sco3228
KEGG pathways: Biosynthesis of secondary metabolites
Müller 2006, Protein: O52791 [Amycolatopsis orientalis]
Müller 2006, Names used: HmO [Streptomyces coelicolor, Amycolatopsis orientalis]; hydroxymandelate oxidase [Streptomyces coelicolor, Amycolatopsis orientalis]
Hubbard 2000, Protein: G4V4S8
Hubbard 2000, Names used: HmO; p-hydroxymandelate oxidase
Li 2001, Protein: G4V4S8
Li 2001, Names used: 4HmO; HmO; hydroxymandelate oxidase
Liu 2014, Names used: HmO [Streptomyces coelicolor, Amycolatopsis orientalis]; L-4-hydroxymandelate oxidase [Streptomyces coelicolor, Amycolatopsis orientalis]
Diez 2015, Protein: SCO3228 (Q9Z4X8)
Diez 2015, Names used: HmO; hydroxymandelate oxidase; Sco3228 (locus name)
Gonsior 2015, Protein: A0A0P0KG57 [Streptomyces sp., Streptomyces sp. DSM11171]
Gonsior 2015, Names used: fegC [Streptomyces sp.]; HmO [Streptomyces sp.]; p-hydroxymandelate oxidase [Streptomyces sp.]
Yeh 2019, Protein: hmo (O52792)
Yeh 2019, Names used: HmO; p-hydroxymandelate oxidase
Lyu 2019, Protein: hmo (O52792)